a (5R,7R,8R)-5,7,8-trihydroxy-3-oxononanoyl-[BryA polyketide synthase] (cpd48972) in ModelSEED biochemistry

formula C23H40N3O13PR2S, charge 0; SMILES *[NH2+][C@@H](COP(=O)([O-])OCC(C)(C)[C@@H](O)C(=O)NCCC(=O)NCCSC(=O)CC(=O)C[C@H](O)C[C@@H](O)[C@@H](C)O)C(*)=O

MetaCyc Trihydroxy-3-Oxononanoyl-BryA-PKS

Formed in:
- 2 NADPH + 5 H+ + a D-lactyl-[BryA polyketide synthase] + 3 a malonyl-[BryP acyl-carrier protein] <=> 2 NADP + 3 CO2 + 3 a holo [BryP acyl-carrier protein] + a (5R,7R,8R)-5,7,8-trihydroxy-3-oxononanoyl-[BryA polyketide synthase] (rxn57375)
Consumed in:
- H2O + an acetyl-[BryU acyl-carrier protein] + a (5R,7R,8R)-5,7,8-trihydroxy-3-oxononanoyl-[BryA polyketide synthase] <=> H+ + a 3-acetyl-(3,5R,7R,8R)-3,5,7,8-tetrahydroxynonanoyl-[BryA polyketide synthase] + a holo [BryU acyl-carrier protein] (rxn57656)